Organism: Homo sapiens
Source: CollecTRI2
Regulator class: DNA-binding transcription factor
Content: signed links from curated resources and from text mining of abstracts (ExTRI2); counts in brackets are statements of an increase or a decrease

Activated targets (141):
- CCKAR (cholecystokinin A receptor): ExTRI2; PMID 16343493
- BACE1 (beta-secretase 1): ExTRI2; PMID 27796320
- F3 (coagulation factor III, tissue factor): ExTRI2, NTNU Curated; PMID 23291174
- ABCB1 (ATP binding cassette subfamily B member 1): ExTRI2; PMID 18773899
- GPX4 (glutathione peroxidase 4): ExTRI2 (4 up, 0 down); PMID 35704277
- IL6 (interleukin 6): ExTRI2 (2 up, 1 down); PMID 26629407, 30716535, 24560196, 19888304
- RHOA (ras homolog family member A): ExTRI2; PMID 30287810
- EFNA3 (ephrin A3): ExTRI2; PMID 37551686
- AIFM1 (apoptosis inducing factor mitochondria associated 1): ExTRI2; PMID 32067140
- AVP (arginine vasopressin): ExTRI2 (2 up, 0 down); PMID 37725438, 16870944, 10888741, 9989497, 16603678, 19217292, 16650525, 32348224 and 3 more
- OLFML3 (olfactomedin like 3): ExTRI2 (2 up, 0 down); PMID 31919052, 36795563
- CYP17A1 (cytochrome P450 family 17 subfamily A member 1): ExTRI2; PMID 35728080, 33028758
- TFRC (transferrin receptor): ExTRI2; PMID 20631077
- GYS2 (glycogen synthase 2): ExTRI2, GEREDB (6 up, 0 down); PMID 20430893
- RSAD2 (radical S-adenosyl methionine domain containing 2): ExTRI2; PMID 36674967
- CYCS (cytochrome c, somatic): ExTRI2; PMID 32067140, 31864078
- TIMP3 (TIMP metallopeptidase inhibitor 3): ExTRI2; PMID 29180440
- MTA1 (metastasis associated 1): ExTRI2; PMID 24089055
- EFNB2 (ephrin B2): ExTRI2; PMID 37551686
- PSEN2 (presenilin 2): ExTRI2; PMID 16887746
- NFATC1 (nuclear factor of activated T cells 1): ExTRI2; PMID 26841172
- SMAD3 (SMAD family member 3): ExTRI2; PMID 22382019
- ACR (acrosin): ExTRI2 (2 up, 0 down); PMID 23735500, 26264441
- LPL (lipoprotein lipase): ExTRI2 (2 up, 0 down); PMID 22562834
- IL20RB (interleukin 20 receptor subunit beta): ExTRI2; PMID 37620852
- CPS1 (carbamoyl-phosphate synthase 1): ExTRI2; PMID 26075008
- CCL8 (C-C motif chemokine ligand 8): ExTRI2; PMID 36674967
- EPO (erythropoietin): ExTRI2 (2 up, 0 down); PMID 34332958
- TNFAIP3 (TNF alpha induced protein 3): ExTRI2; PMID 32748687
- NR5A1 (nuclear receptor subfamily 5 group A member 1): ExTRI2; PMID 8089573
- EP300 (EP300 lysine acetyltransferase): ExTRI2, GEREDB; PMID 19922678, 31982773, 19861541
- PIK3R1 (phosphoinositide-3-kinase regulatory subunit 1): ExTRI2; PMID 27376484, 28736261
- NPAS2 (neuronal PAS domain protein 2): ExTRI2 (2 up, 1 down); PMID 18419282, 23951220, 36674967, 28326728, 16267380, 15994025, 30657733, 28296937 and 2 more
- SLC25A25 (solute carrier family 25 member 25): ExTRI2; PMID 28588221
- BECN1 (beclin 1): ExTRI2 (2 up, 0 down); PMID 28774372, 28058089
- APAF1 (apoptotic peptidase activating factor 1): ExTRI2; PMID 32067140
- CES1 (carboxylesterase 1): ExTRI2; PMID 37403641
- ASB9 (ankyrin repeat and SOCS box containing 9): ExTRI2; PMID 37280645
- CYP1A1 (cytochrome P450 family 1 subfamily A member 1): ExTRI2; PMID 21978865
- BACE2 (beta-secretase 2): ExTRI2; PMID 27796320
- ICAM1 (intercellular adhesion molecule 1): ExTRI2 (5 up, 0 down); PMID 24333415, 31134308
- SERPINE1 (serpin family E member 1): ExTRI2, GEREDB, NTNU Curated (27 up, 2 down); PMID 12738229, 19168071, 11795300, 11018023, 15950223, 20400680, 20969520, 16879220 and 11 more
- CRY2 (cryptochrome circadian regulator 2): ExTRI2, TRRUST, SIGNOR, DoRothEA_A (12 up, 5 down); PMID 22750052, 17660446, 30097595, 36893964, 18419282, 26323038, 10938103, 19020302 and 16 more
- GNAZ (G protein subunit alpha z): ExTRI2; PMID 29088301
- TCAP (titin-cap): ExTRI2; PMID 30789342, 25121604
- CYP1A2 (cytochrome P450 family 1 subfamily A member 2): ExTRI2; PMID 37403641
- SLC9A3 (solute carrier family 9 member A3): ExTRI2 (4 up, 0 down); PMID 26377793, 17675004, 15780093, 19901953, 29537313, 26725393, 24897033
- HSD17B3 (hydroxysteroid 17-beta dehydrogenase 3): ExTRI2; PMID 33598947
- MIR26A1 (microRNA 26a-1): GEREDB; PMID 19608742
- NOCT (nocturnin): ExTRI2, GEREDB, Pavlidis2021; PMID 18587630, 12865428, 23951220, 31139087
- CHI3L1 (chitinase 3 like 1): ExTRI2 (2 up, 0 down); PMID 33328329
- BHLHE41 (basic helix-loop-helix family member e41): TRRUST, GEREDB, DoRothEA_A (3 up, 0 down); PMID 14672706, 16685415, 16267380
- SLC2A4 (solute carrier family 2 member 4): ExTRI2; PMID 17686888
- PCK1 (phosphoenolpyruvate carboxykinase 1): ExTRI2; PMID 19901953, 17686888
- IL33R (interleukin 33 receptor): ExTRI2; PMID 28259547
- KLF10 (KLF transcription factor 10): ExTRI2, NTNU Curated (2 up, 0 down); PMID 20385766, 28296937
- ATP1B1 (ATPase Na+/K+ transporting subunit beta 1): ExTRI2 (2 up, 0 down); PMID 30012868
- PPARA (peroxisome proliferator activated receptor alpha): ExTRI2, GEREDB (4 up, 1 down); PMID 15828232, 15500444, 23417480, 20400680, 25640840, 36161962, 26742719
- GJB2 (gap junction protein beta 2): ExTRI2; PMID 30106187
- CEBPA (CCAAT enhancer binding protein alpha): ExTRI2 (2 up, 0 down); PMID 23505471, 26075008, 29278648
- THPO (thrombopoietin): ExTRI2 (2 up, 0 down); PMID 22284746
- ANGPTL2 (angiopoietin like 2): ExTRI2; PMID 23469106
- NR0B2 (nuclear receptor subfamily 0 group B member 2): ExTRI2, TRRUST, SIGNOR, NTNU Curated (6 up, 0 down); PMID 20674862, 17204240
- PER2 (period circadian regulator 2): ExTRI2, TRRUST, SIGNOR, DoRothEA_A (29 up, 8 down); PMID 22750052, 17660446, 24051492, 12916720, 26257703, 30097595, 25573754, 16754844 and 55 more
- DPYD (dihydropyrimidine dehydrogenase): ExTRI2, SIGNOR (2 up, 0 down); PMID 17699798
- TRPV4 (transient receptor potential cation channel subfamily V member 4): ExTRI2 (2 up, 0 down); PMID 30106187, 31344120, 29632308
- CRY1 (cryptochrome circadian regulator 1): ExTRI2, TRRUST, SIGNOR, NTNU Curated, DoRothEA_A (18 up, 5 down); PMID 22750052, 17660446, 18728219, 19605937, 20817722, 30097595, 24378737, 36893964 and 31 more
- TRPV1 (transient receptor potential cation channel subfamily V member 1): ExTRI2; PMID 31344120
- VCAM1 (vascular cell adhesion molecule 1): ExTRI2; PMID 24333415
- PFKFB3 (6-phosphofructo-2-kinase/fructose-2,6-biphosphatase 3): ExTRI2 (2 up, 0 down); PMID 27079271, 17686888
- PPARGC1A (PPARG coactivator 1 alpha): ExTRI2 (2 up, 0 down); PMID 31351068, 22076133, 23429867
- DBP (D-box binding PAR bZIP transcription factor): ExTRI2, NTNU Curated (12 up, 2 down); PMID 10733528, 10848603, 23567972, 25238854, 20551177, 16474407, 32241200, 22981862 and 32 more
- MPL (MPL proto-oncogene, thrombopoietin receptor): ExTRI2; PMID 22284746
- AANAT (aralkylamine N-acetyltransferase): ExTRI2 (3 up, 1 down); PMID 37349875, 11000477, 12711374, 15994025, 11326546, 21771113
- PPARG (peroxisome proliferator activated receptor gamma): ExTRI2 (5 up, 0 down); PMID 35704277, 29278648, 31351068, 21918578
- NR5A2 (nuclear receptor subfamily 5 group A member 2): ExTRI2; PMID 8089573
- CXCL9 (C-X-C motif chemokine ligand 9): ExTRI2; PMID 36674967
- PRL (prolactin): ExTRI2; PMID 15774559, 25727018, 34343759
- LIPG (lipase G, endothelial type): ExTRI2; PMID 16343493
- ESR1 (estrogen receptor 1): ExTRI2 (2 up, 0 down); PMID 23160374
- NEUROD1 (neuronal differentiation 1): ExTRI2; PMID 19121353, 15147242
- HES6 (hes family bHLH transcription factor 6): ExTRI2; PMID 22913986
- DELEC1 (deleted in esophageal cancer 1): TRRUST; PMID 14672706
- PER1 (period circadian regulator 1): ExTRI2, TRRUST, GOA, SIGNOR, NTNU Curated, Pavlidis2021, DoRothEA_A (17 up, 3 down); PMID 17994337, 22750052, 17660446, 20551151, 21479263, 15193144, 20106950, 22895791 and 11 more
- ABCB4 (ATP binding cassette subfamily B member 4): ExTRI2; PMID 18242748
- LHCGR (luteinizing hormone/choriogonadotropin receptor): ExTRI2; PMID 21819971, 36620217
- NAMPT (nicotinamide phosphoribosyltransferase): ExTRI2, TRRUST (2 up, 0 down); PMID 19299583, 19286518, 35616339, 37545421, 25677201
- ORAI1 (ORAI calcium release-activated calcium modulator 1): ExTRI2; PMID 33404366
- ATF4 (activating transcription factor 4): ExTRI2, Pavlidis2021 (2 up, 0 down); PMID 17297441
- DIABLO (diablo IAP-binding mitochondrial protein): ExTRI2; PMID 32067140
- SLC6A4 (solute carrier family 6 member 4): ExTRI2; PMID 22572884
- CYP3A4 (cytochrome P450 family 3 subfamily A member 4): ExTRI2 (2 up, 0 down); PMID 37403641, 32478421
- PDIA3 (protein disulfide isomerase family A member 3): ExTRI2 (3 up, 0 down); PMID 27883226, 29283886
- PROK2 (prokineticin 2): ExTRI2; PMID 16709646, 32348224, 17259180
- HGH1 (HGH1 cochaperone): ExTRI2; PMID 27151213
- KCNH2 (potassium voltage-gated channel subfamily H member 2): ExTRI2; PMID 25701773
- SLC7A11 (solute carrier family 7 member 11): ExTRI2; PMID 29038345
- POSTN (periostin): ExTRI2; PMID 36795563
- ANK1 (ankyrin 1): ExTRI2; PMID 22960268
- MAP1LC3A (microtubule associated protein 1 light chain 3 alpha): ExTRI2 (2 up, 1 down); PMID 28774372, 28058089, 38022411
- ACSL4 (acyl-CoA synthetase long chain family member 4): ExTRI2 (3 up, 0 down); PMID 17660448
- GRIA1 (glutamate ionotropic receptor AMPA type subunit 1): ExTRI2; PMID 21123577
- SLC1A3 (solute carrier family 1 member 3): ExTRI2; PMID 19829696
- FUT1 (fucosyltransferase 1 (H blood group)): ExTRI2; PMID 25384980
- NECTIN1 (nectin cell adhesion molecule 1): ExTRI2; PMID 29273146
- NR1D1 (nuclear receptor subfamily 1 group D member 1): ExTRI2, NTNU Curated (8 up, 3 down); PMID 19341811, 15591021, 16687287, 30659595, 37414850, 30097595, 30328585, 20551177 and 21 more
- PROM1 (prominin 1): ExTRI2; PMID 33125096
- WEE1 (WEE1 G2 checkpoint kinase): ExTRI2 (4 up, 0 down); PMID 24099911, 23892568, 36595671, 18057329, 19020302, 22693436, 16303750, 32552242 and 3 more
- SCNN1A (sodium channel epithelial 1 subunit alpha): ExTRI2 (2 up, 0 down); PMID 20868778, 22832921, 23824961, 24897033
- NFIL3 (nuclear factor, interleukin 3 regulated): ExTRI2 (2 up, 0 down); PMID 25238854, 23567972, 19901953, 23971885, 16303750, 28296937, 26855871, 31015483
- PIEZO1 (piezo type mechanosensitive ion channel component 1 (Er blood group)): ExTRI2 (2 up, 0 down); PMID 30106187, 31344120, 29632308
- SLC5A6 (solute carrier family 5 member 6): ExTRI2; PMID 27084392
- LDLR (low density lipoprotein receptor): ExTRI2; PMID 22913986, 17971517
- NLGN1 (neuroligin 1): ExTRI2 (3 up, 0 down); PMID 29671709
- RORC (RAR related orphan receptor C): ExTRI2; PMID 19076641, 28296937
- GCK (glucokinase): ExTRI2 (2 up, 0 down); PMID 37093431, 17686888
- STAR (steroidogenic acute regulatory protein): ExTRI2, TRRUST (5 up, 1 down); PMID 17431006, 33028758, 25421094, 8089573, 21819971
- OTUD7B (OTU deubiquitinase 7B): ExTRI2; PMID 32748687
- BHLHE40 (basic helix-loop-helix family member e40): ExTRI2, TRRUST, Pavlidis2021, DoRothEA_A (5 up, 0 down); PMID 19032342, 14672706, 31323592, 28296937
- INS (insulin): ExTRI2; PMID 26662378
- DEFB1 (defensin beta 1): ExTRI2, GEREDB (3 up, 0 down); PMID 18433872
- EPHA4 (EPH receptor A4): ExTRI2 (2 up, 0 down); PMID 37551686, 26612390
- BCL2L11 (BCL2 like 11): ExTRI2; PMID 32067140
- ITPR3 (inositol 1,4,5-trisphosphate receptor type 3): ExTRI2; PMID 23291174, 33404366
- FABP1 (fatty acid binding protein 1): ExTRI2 (3 up, 0 down); PMID 17660448, 37336322
- AVPR1A (arginine vasopressin receptor 1A): ExTRI2; PMID 26725393, 16870944
- CDKN2A (cyclin dependent kinase inhibitor 2A): ExTRI2; PMID 26961881
- PER3 (period circadian regulator 3): ExTRI2, TRRUST, SIGNOR, DoRothEA_A (6 up, 0 down); PMID 22750052, 27373683, 36893964, 22525887, 19020302, 10938103, 31323592, 28326728 and 6 more
- MYOD1 (myogenic differentiation 1): ExTRI2; PMID 20956306, 21621073, 22210883, 22076133
- FGB (fibrinogen beta chain): ExTRI2; PMID 12750384
- SLC17A9 (solute carrier family 17 member 9): ExTRI2; PMID 30106187
- CDKN1A (cyclin dependent kinase inhibitor 1A): ExTRI2 (2 up, 1 down); PMID 24099911, 37280645, 20551151, 36595671, 35595103, 24005054, 29943823
- CCND1 (cyclin D1): ExTRI2 (2 up, 1 down); PMID 27194636, 26370682, 30026846, 23160374, 27492458, 24190490
- NEFH (neurofilament heavy chain): ExTRI2; PMID 22208646
- HMGCR (3-hydroxy-3-methylglutaryl-CoA reductase): ExTRI2; PMID 17660447, 17971517
- BMAL1 (basic helix-loop-helix ARNT like 1): ExTRI2, GEREDB (12 up, 8 down); PMID 11798163, 10652231, 19901953, 30811401, 12387815, 21285316, 18419282, 22525887 and 45 more
- CYP19A1 (cytochrome P450 family 19 subfamily A member 1): ExTRI2 (5 up, 0 down); PMID 6551018, 30518737, 35728080, 8089573, 21819971
- AQP3 (aquaporin 3 (Gill blood group)): ExTRI2; PMID 31382467, 36072192
- PPAT (phosphoribosyl pyrophosphate amidotransferase): ExTRI2; PMID 37414850
- PAX6 (paired box 6): ExTRI2; PMID 15254898
- EGR1 (early growth response 1): ExTRI2; PMID 26471974

Repressed targets (55):
- PIK3R4 (phosphoinositide-3-kinase regulatory subunit 4): ExTRI2; PMID 37414850
- CTLA4 (cytotoxic T-lymphocyte associated protein 4): ExTRI2; PMID 31708917
- LDHA (lactate dehydrogenase A): ExTRI2 (1 up, 1 down); PMID 34124933, 33114015
- MTTP (microsomal triglyceride transfer protein): ExTRI2, GEREDB (1 up, 2 down); PMID 20674862
- CYP7A1 (cytochrome P450 family 7 subfamily A member 1): ExTRI2 (1 up, 1 down); PMID 17971517
- IL1B (interleukin 1 beta): ExTRI2 (1 up, 1 down); PMID 34124933, 30716535
- SIRT1 (sirtuin 1): ExTRI2 (2 up, 1 down); PMID 27035655, 24442997, 25640840, 27346580, 32348224, 37561715, 27761341, 19897060 and 1 more
- TNF (tumor necrosis factor): ExTRI2; PMID 29180440
- MYC (MYC proto-oncogene, bHLH transcription factor): ExTRI2 (0 up, 3 down); PMID 22693436, 24005054, 24190490, 19861541, 18433872, 25976934, 26617816, 26850841
- CCNE1 (cyclin E1): ExTRI2; PMID 37280645
- MSLN (mesothelin): ExTRI2; PMID 32257354
- CXCL8 (C-X-C motif chemokine ligand 8): ExTRI2; PMID 29180440
- CDK4 (cyclin dependent kinase 4): ExTRI2; PMID 37280645
- BDNF (brain derived neurotrophic factor): ExTRI2 (1 up, 1 down); PMID 27113028
- TSC22D3 (TSC22 domain family member 3): ExTRI2 (0 up, 2 down); PMID 29278648
- ATF5 (activating transcription factor 5): ExTRI2, GEREDB (0 up, 2 down); PMID 17823250
- ASS1 (argininosuccinate synthase 1): ExTRI2; PMID 28985504
- TGFB1 (transforming growth factor beta 1): ExTRI2 (0 up, 3 down); PMID 26458764, 38035406
- CCNB1 (cyclin B1): ExTRI2 (1 up, 2 down); PMID 30558467, 37280645, 25976934
- CCL2 (C-C motif chemokine ligand 2): ExTRI2 (1 up, 1 down); PMID 24333415, 24560196, 19888304
- NR3C1 (nuclear receptor subfamily 3 group C member 1): ExTRI2, TRRUST, SIGNOR (0 up, 8 down); PMID 21164265, 21980503, 24378737, 34973011, 21146585, 19141540, 20106676
- SRD5A1 (steroid 5 alpha-reductase 1): ExTRI2; PMID 35728080
- ALDH3A1 (aldehyde dehydrogenase 3 family member A1): ExTRI2; PMID 33890571
- SRD5A2 (steroid 5 alpha-reductase 2): ExTRI2; PMID 35728080
- CXCL1 (C-X-C motif chemokine ligand 1): ExTRI2; PMID 29180440
- HSPA5 (heat shock protein family A (Hsp70) member 5): ExTRI2; PMID 38022411
- NKX2-1 (NK2 homeobox 1): GEREDB; PMID 12122016
- HAT1 (histone acetyltransferase 1): ExTRI2 (2 up, 2 down); PMID 32638047
- MMP9 (matrix metallopeptidase 9): ExTRI2 (1 up, 1 down); PMID 31265956
- CRMP1 (collapsin response mediator protein 1): ExTRI2; PMID 35417690
- CD274 (CD274 molecule): ExTRI2; PMID 31708917
- SERPINA3 (serpin family A member 3): ExTRI2; PMID 26264441
- NGFR (nerve growth factor receptor): ExTRI2 (1 up, 1 down); PMID 29374533, 23785138, 38020910
- VWF (von Willebrand factor): ExTRI2, GEREDB; PMID 20658528
- PLG (plasminogen): ExTRI2; PMID 16970803
- GNRH1 (gonadotropin releasing hormone 1): ExTRI2 (1 up, 1 down); PMID 14657179, 12960008
- LIPE (lipase E, hormone sensitive type): ExTRI2; PMID 21918578
- CSNK1E (casein kinase 1 epsilon): ExTRI2; PMID 18419282, 31323592, 28296937, 27492458
- NR1D2 (nuclear receptor subfamily 1 group D member 2): ExTRI2, DoRothEA_A (1 up, 2 down); PMID 30811401, 26471974, 37148656, 30366905, 27040510, 26742719, 28296937, 34966582
- TTL (tubulin tyrosine ligase): ExTRI2; PMID 22080784
- TH (tyrosine hydroxylase): ExTRI2 (1 up, 2 down); PMID 25560763, 29728703, 22208646, 17823250
- PTGS2 (prostaglandin-endoperoxide synthase 2): ExTRI2 (1 up, 1 down); PMID 26458764
- LYZ (lysozyme): ExTRI2; PMID 36674967
- MPG (N-methylpurine DNA glycosylase): ExTRI2; PMID 19540206
- HSD3B1 (hydroxy-delta-5-steroid dehydrogenase, 3 beta- and steroid delta-isomerase 1): ExTRI2 (0 up, 2 down); PMID 30518737, 6551018
- TTF1 (transcription termination factor 1): ExTRI2, NTNU Curated (1 up, 3 down); PMID 12122016, 22356123
- TNFSF11 (TNF superfamily member 11): ExTRI2; PMID 27925286
- CXCL2 (C-X-C motif chemokine ligand 2): ExTRI2; PMID 36674967
- CACNA1C (calcium voltage-gated channel subunit alpha1 C): ExTRI2 (0 up, 2 down); PMID 27376484, 34906901
- HK1 (hexokinase 1): ExTRI2; PMID 33114015
- ROCK1 (Rho associated coiled-coil containing protein kinase 1): ExTRI2; PMID 29860109
- ADIPOQ (adiponectin, C1Q and collagen domain containing): ExTRI2 (1 up, 1 down); PMID 25448847, 21918578, 19888304
- SOCS3 (suppressor of cytokine signaling 3): ExTRI2; PMID 23159716
- FOS (Fos proto-oncogene, AP-1 transcription factor subunit): ExTRI2; PMID 21771113, 10208599
- CIART (circadian associated repressor of transcription): ExTRI2 (0 up, 2 down); PMID 32252431, 34584158

Targets with no sign in the literature, given a positive sign by the database's default rules (142):
- ACACA (acetyl-CoA carboxylase alpha): ExTRI2; PMID 25640840
- ACOX1 (acyl-CoA oxidase 1): GEREDB; PMID 18317514
- ADARB1 (adenosine deaminase RNA specific B1): ExTRI2; PMID 27893733
- ADCYAP1 (adenylate cyclase activating polypeptide 1): ExTRI2; PMID 28296937
- AHR (aryl hydrocarbon receptor): ExTRI2; PMID 21978865
- AKT1 (AKT serine/threonine kinase 1): ExTRI2; PMID 28736261, 27923220
- ALAS1 (5'-aminolevulinate synthase 1): ExTRI2; PMID 27000098
- AMELX (amelogenin X-linked): ExTRI2; PMID 23486183
- ANXA3 (annexin A3): ExTRI2; PMID 28774372
- APOA1 (apolipoprotein A1): ExTRI2; PMID 38139244
- APOC1 (apolipoprotein C1): ExTRI2; PMID 38139244
- APOE (apolipoprotein E): ExTRI2; PMID 38139244
- APOH (apolipoprotein H): ExTRI2; PMID 38139244
- APOM (apolipoprotein M): ExTRI2; PMID 38139244
- ARHGEF5 (Rho guanine nucleotide exchange factor 5): ExTRI2; PMID 28326728, 27492458
- ARNT (aryl hydrocarbon receptor nuclear translocator): ExTRI2; PMID 23567972
- ATG14 (autophagy related 14): ExTRI2; PMID 22992773
- AVPR2 (arginine vasopressin receptor 2): ExTRI2; PMID 26725393, 24897033
- BAX (BCL2 associated X, apoptosis regulator): ExTRI2; PMID 31864078
- BCL2 (BCL2 apoptosis regulator): ExTRI2; PMID 31864078
- BMAL2 (basic helix-loop-helix ARNT like 2): ExTRI2; PMID 28296937
- BRCA1 (BRCA1 DNA repair associated): ExTRI2; PMID 20551151
- CASK (calcium/calmodulin dependent serine protein kinase): ExTRI2; PMID 32616519
- CASP3 (caspase 3): ExTRI2; PMID 31864078
- CAT (catalase): ExTRI2; PMID 16168960, 19861541
- CCK (cholecystokinin): ExTRI2; PMID 23399917, 10574554
- CCL20 (C-C motif chemokine ligand 20): ExTRI2; PMID 28619514
- CCNA2 (cyclin A2): ExTRI2; PMID 30026846
- CDH1 (cadherin 1): ExTRI2; PMID 29731875
- CDK1 (cyclin dependent kinase 1): ExTRI2; PMID 35595103
- CEBPB (CCAAT enhancer binding protein beta): ExTRI2; PMID 29278648
- CHEK2 (checkpoint kinase 2): ExTRI2; PMID 26617816
- CLGN (calmegin): ExTRI2; PMID 38139244
- COMT (catechol-O-methyltransferase): ExTRI2; PMID 17360665
- CPEB4 (cytoplasmic polyadenylation element binding protein 4): ExTRI2; PMID 37543852
- CPLX3 (complexin 3): ExTRI2; PMID 32783205
- CPLX4 (complexin 4): ExTRI2; PMID 32783205
- CSNK1D (casein kinase 1 delta): ExTRI2; PMID 28296937
- CXCL12 (C-X-C motif chemokine ligand 12): ExTRI2; PMID 31491915
- CYP8B1 (cytochrome P450 family 8 subfamily B member 1): GEREDB; PMID 17660447
- DCTN6 (dynactin subunit 6): ExTRI2; PMID 35595103
- DISC1 (DISC1 scaffold protein): ExTRI2; PMID 33542182
- DUSP1 (dual specificity phosphatase 1): ExTRI2; PMID 17440214
- ELOVL3 (ELOVL fatty acid elongase 3): ExTRI2; PMID 17003504
- EPCAM (epithelial cell adhesion molecule): ExTRI2; PMID 29958886
- FABP4 (fatty acid binding protein 4): ExTRI2; PMID 29278648
- FBXO32 (F-box protein 32): ExTRI2; PMID 30391495
- FCER1A (Fc epsilon receptor Ia): ExTRI2; PMID 24060274, 35853794
- FGF21 (fibroblast growth factor 21): ExTRI2; PMID 36161962
- FKBP5 (FKBP prolyl isomerase 5): ExTRI2, NTNU Curated; PMID 12865428
- FOXO3 (forkhead box O3): ExTRI2; PMID 37686468
- FRY (FRY microtubule binding protein): ExTRI2; PMID 34949667
- GHRL (ghrelin and obestatin prepropeptide): ExTRI2; PMID 32045364
- GIGYF1 (GRB10 interacting GYF protein 1): ExTRI2; PMID 34949667
- GNRHR (gonadotropin releasing hormone receptor): ExTRI2; PMID 17928134
- GPR68 (G protein-coupled receptor 68): ExTRI2; PMID 33986294
- GSK3B (glycogen synthase kinase 3 beta): ExTRI2; PMID 28296937
- HCRTR2 (hypocretin receptor 2): ExTRI2; PMID 28296937
- HES7 (hes family bHLH transcription factor 7): ExTRI2; PMID 34930826
- HGF (hepatocyte growth factor): ExTRI2; PMID 35399124
- HIF1A (hypoxia inducible factor 1 subunit alpha): ExTRI2; PMID 32823749, 36795563
- HK2 (hexokinase 2): ExTRI2; PMID 35255118
- HLF (HLF transcription factor, PAR bZIP family member): ExTRI2; PMID 25238854, 17646651, 23951220, 11851361
- HMGCS2 (3-hydroxy-3-methylglutaryl-CoA synthase 2): ExTRI2; PMID 18317514
- HNF4A (hepatocyte nuclear factor 4 alpha): ExTRI2; PMID 38111711
- HOXA10 (homeobox A10): ExTRI2; PMID 35399124
- IL23R (interleukin 23 receptor): ExTRI2; PMID 26291684
- IMPDH2 (inosine monophosphate dehydrogenase 2): ExTRI2; PMID 28985504
- IQGAP1 (IQ motif containing GTPase activating protein 1): ExTRI2; PMID 29731875
- KAT5 (lysine acetyltransferase 5): ExTRI2, TRRUST; PMID 18458078
- KLK4 (kallikrein related peptidase 4): ExTRI2; PMID 23486183
- KLRK1 (killer cell lectin like receptor K1): ExTRI2; PMID 20030538
- LEP (leptin): ExTRI2; PMID 26166747, 37874505
- LGMN (legumain): ExTRI2; PMID 35413115
- LGR5 (leucine rich repeat containing G protein-coupled receptor 5): ExTRI2; PMID 37845346
- LINC-ROR (long independently transcribed non-coding RNA, regulator of reprogramming): ExTRI2; PMID 33596936, 28884339, 34118460
- MADD (MAP kinase activating death domain): ExTRI2; PMID 32616519
- MAOA (monoamine oxidase A): ExTRI2; PMID 19704445
- MAOB (monoamine oxidase B): ExTRI2; PMID 17360665
- MAPK14 (mitogen-activated protein kinase 14): ExTRI2; PMID 21921295
- MIR219A1 (microRNA 219a-1): ExTRI2; PMID 17553428
- MIR455 (microRNA 455): ExTRI2; PMID 34904778
- MMP1 (matrix metallopeptidase 1): ExTRI2; PMID 29180440
- MMP13 (matrix metallopeptidase 13): ExTRI2; PMID 37907921
- MTOR (mechanistic target of rapamycin kinase): ExTRI2; PMID 36672355
- NBR1 (NBR1 autophagy cargo receptor): ExTRI2; PMID 20551151
- NCAM1 (neural cell adhesion molecule 1): ExTRI2; PMID 25384980
- NDUFA9 (NADH:ubiquinone oxidoreductase subunit A9): ExTRI2; PMID 28985504
- NOS1 (nitric oxide synthase 1): ExTRI2; PMID 23640606
- NOS3 (nitric oxide synthase 3): ExTRI2; PMID 27923220
- NR3C2 (nuclear receptor subfamily 3 group C member 2): ExTRI2; PMID 6554844
- PALLD (palladin, cytoskeletal associated protein): ExTRI2; PMID 34949667
- PCNA (proliferating cell nuclear antigen): ExTRI2; PMID 35595103, 26741371
- PDK4 (pyruvate dehydrogenase kinase 4): ExTRI2; PMID 19901953
- PLAT (plasminogen activator, tissue type): ExTRI2; PMID 32231582
- PLP1 (proteolipid protein 1): ExTRI2; PMID 16168960
- PML (PML nuclear body scaffold): ExTRI2; PMID 22274616
- PNMT (phenylethanolamine N-methyltransferase): ExTRI2; PMID 17360665
- POMC (proopiomelanocortin): ExTRI2; PMID 23033538
- PRKAA2 (protein kinase AMP-activated catalytic subunit alpha 2): ExTRI2; PMID 34966582
- PTGES (prostaglandin E synthase): ExTRI2; PMID 26725393
- RAD50 (RAD50 double strand break repair protein): ExTRI2; PMID 20551151
- RARA (retinoic acid receptor alpha): ExTRI2; PMID 20400680
- RBP2 (retinol binding protein 2): ExTRI2, GEREDB; PMID 18317514
- REV1 (REV1 DNA directed polymerase): ExTRI2; PMID 28296937
- RORA (RAR related orphan receptor A): ExTRI2; PMID 30811401, 25798696, 28326728, 27040510, 30657733, 28296937
- RXRA (retinoid X receptor alpha): ExTRI2; PMID 31351068
- S100A6 (S100 calcium binding protein A6): ExTRI2; PMID 35399124
- SENP3 (SUMO specific peptidase 3): ExTRI2; PMID 28296937
- SGK1 (serum/glucocorticoid regulated kinase 1): ExTRI2; PMID 24897033
- SIRT3 (sirtuin 3): ExTRI2; PMID 26512910
- SIRT7 (sirtuin 7): ExTRI2; PMID 27761341
- SLC12A3 (solute carrier family 12 member 3): ExTRI2; PMID 24610784, 26725393
- SLC22A3 (solute carrier family 22 member 3): ExTRI2; PMID 28074918
- SLC25A10 (solute carrier family 25 member 10): ExTRI2; PMID 30943427
- SLC5A1 (solute carrier family 5 member 1): ExTRI2; PMID 26377793, 35904419, 20200113
- SNAI1 (snail family transcriptional repressor 1): ExTRI2; PMID 22382019
- SREBF1 (sterol regulatory element binding transcription factor 1): ExTRI2; PMID 25640840, 27040510
- SULT2A1 (sulfotransferase family 2A member 1): ExTRI2; PMID 35853794
- SYT1 (synaptotagmin 1): ExTRI2; PMID 37907921
- TAC1 (tachykinin precursor 1): ExTRI2; PMID 22634872, 10574554
- TBK1 (TANK binding kinase 1): ExTRI2; PMID 36795563
- TEF (TEF transcription factor, PAR bZIP family member): ExTRI2; PMID 25238854, 12865428, 17646651, 23951220, 11851361
- TERT (telomerase reverse transcriptase): ExTRI2; PMID 25109806, 33038659
- THRSP (thyroid hormone responsive): ExTRI2; PMID 17660449
- TIMELESS (timeless circadian regulator): ExTRI2; PMID 31323592, 30657733, 28296937
- TIPIN (TIMELESS interacting protein): ExTRI2; PMID 28296937, 27492458
- TLR9 (toll like receptor 9): ExTRI2; PMID 24560196
- TP53 (tumor protein p53): ExTRI2; PMID 35381145
- TPO (thyroid peroxidase): TRRUST; PMID 22284746
- TTN (titin): ExTRI2; PMID 17550994
- TXNRD1 (thioredoxin reductase 1): NTNU Curated; PMID 12865428
- UCP2 (uncoupling protein 2): ExTRI2; PMID 19056852
- USF2 (upstream transcription factor 2, c-fos interacting): ExTRI2; PMID 24014832
- USP2 (ubiquitin specific peptidase 2): ExTRI2; PMID 12865428, 16303750
- USP31 (ubiquitin specific peptidase 31): ExTRI2; PMID 37699648
- VEGFA (vascular endothelial growth factor A): ExTRI2; PMID 26299356, 25821470, 25522426
- VIP (vasoactive intestinal peptide): ExTRI2; PMID 28296937
- VIPR2 (vasoactive intestinal peptide receptor 2): ExTRI2; PMID 28296937
- VRK2 (VRK serine/threonine kinase 2): ExTRI2; PMID 36143969
- WNK1 (WNK lysine deficient protein kinase 1): ExTRI2; PMID 24610784
- WNK4 (WNK lysine deficient protein kinase 4): ExTRI2; PMID 24610784

Regulator: CLOCK (clock circadian regulator)
